Relations of Homo sapiens NR3C1 in PhosphoSitePlus, through Pathway Commons

NR3C1 has its phosphorylation controlled by AKT1 [PMID 18669648, 21712546, 21930780, 22424773, 23312004, 23911959 and 10 more]; CDK5 [PMID 12000743, 12351702, 15817653, 16125839, 17185395, 17391526 and 32 more]; GSK3B [PMID 18838540, 21712546, 30250038]; MAP4K4 [PMID 33744286]; MAPK11 [PMID 12351702, 15817653, 17185395, 17440046, 18669648, 19812390 and 17 more]; MAPK14 [PMID 12000743, 12351702, 15817653, 16125839, 17185395, 17391526 and 32 more]; MAPK3 [PMID 12351702, 17185395, 17440046, 18669648, 19812390, 20047289 and 16 more]; MAPK8 [PMID 9482836, 12351702, 17185395, 17440046, 18337589, 18669648 and 18 more]; MINK1 [PMID 33744286]; ROCK1 [PMID 33744286]; STK3 [PMID 33744286]; STK4 [PMID 33744286].
NR3C1 has its state changed by MAPK14 [PMID 11861974, 12000743, 12351702, 14592955, 15774500, 15817653 and 35 more]; MAPK3 [PMID 9482836, 12351702, 17185395, 17440046, 18669648, 19812390 and 17 more].